MNXR148974: reaction in the MetaNetX namespace

Reaction: L-selenomethionine = Activated methyl group + L-selenohomocysteine
Not balanced or not checked.

The same reaction in each source database:
- KEGG R04774: L-Selenomethionine <=> Selenohomocysteine + Activated methyl group
